OptFlux repository model iVS941: Alanine and Aspartate Metabolism
Organism: Methanosarcina acetivorans C2A
5 reactions and 9 genes.
The model file names no subsystems; reactions are grouped by the subsystem or pathway that their identifiers have in BiGG, VMH, KEGG or MetaCyc, so a group may be only a fragment of its pathway.

1. L alanine transaminase, EC 2.6.1.2
   2 Oxoglutarate + L Alanine <-> L Glutamate + Pyruvate  (cytosol)
   Genes: MA_RS03340 or MA_RS04795 or MA_RS07185 or MA_RS08890 or MA_RS09470

2. aspartate transaminase, EC 2.6.1.1
   2 Oxoglutarate + L Aspartate <-> L Glutamate + Oxaloacetate  (cytosol)
   Genes: MA_RS09455

3. aspartate semialdehyde dehydrogenase irreversible
   4 Phospho L aspartate + H + Nicotinamide adenine dinucleotide phosphate reduced -> L Aspartate 4 semialdehyde + NADP+ + Phosphate  (cytosol)
   Genes: asd

4. L asparaginase, EC 3.5.1.1, 3.5.1.38, 3.5.5.4
   L Asparagine + H2O -> L Aspartate + Ammonium  (cytosol)
   Genes: gatD

5. asparagine synthase glutamine hydrolysing, EC 6.3.5.4
   L Aspartate + ATP + L Glutamine + H2O -> AMP + L Asparagine + L Glutamate + H + Diphosphate  (cytosol)
   Genes: MA_RS10245